Reaction: 5-hydroxy-N-formyl-L-kynurenine = 5-hydroxy-L-tryptophan + O2
Mass and charge balanced.
Compounds:
- 5-hydroxy-N-formyl-L-kynurenine (MNXM5015; chebi:36407), C11H12N2O5, charge 0, SMILES N[C@@H](CC(=O)C1=CC(O)=CC=C1NC=O)C(=O)O
- 5-hydroxy-L-tryptophan (MNXM730546; chebi:58266), C11H12N2O3, charge 0, SMILES [NH3+][C@@H](CC1=CNC2=C1C=C(O)C=C2)C(=O)[O-]
- O2 (MNXM735438; chebi:15379), O2, charge 0, SMILES O=O

The same reaction in each source database:
- KEGG: 5-Hydroxy-L-tryptophan + Oxygen <=> 5-Hydroxy-N-formylkynurenine
- SABIO-RK: O2 + 5-Hydroxy-L-tryptophan = 5-Hydroxy-N-formylkynurenine
- ModelSEED: O2 + 5-Hydroxy-L-tryptophan = 5-Hydroxy-N-formylkynurenine
- VMH: O2 + 5-hydroxy-L-tryptophan => 5-hydroxy-N-formylkynurenine

Names: 5-hydroxy-L-tryptophan:oxygen 2,3-dioxygenase (indole-decyclizing); R02702; indoleamine 2,3-dioxygenase
EC numbers: 1.13.11.52 (indoleamine 2,3-dioxygenase)
Source identifiers: KEGG R02702, SABIO-RK 2595, ModelSEED rxn01949, VMH 5HTRPDOX
MetaNetX MNXR151810
